EC 4.1.1.62: gentisate decarboxylase

Other names: 2,5-dihydroxybenzoate decarboxylase; gentisate carboxy-lyase
Class: Lyases (EC 4.-.-.-) > Carbon-carbon lyases (EC 4.1.-.-) > Carboxy-lyases (EC 4.1.1.-)
Reaction catalysed:
- 2,5-dihydroxybenzoate + H(+) = hydroquinone + CO2
Rhea reactions: 2,5-dihydroxybenzoate + H(+) = hydroquinone + CO2 (RHEA:21312)
